Reaction: 3-oxalomalate glyoxylate-lyase (oxaloacetate-forming)
KEGG reaction R00477

Equation
3-Oxalomalate <=> Oxaloacetate + Glyoxylate

Compounds
Oxaloacetate (C00036, C4H4O5)
Glyoxylate (C00048, C2H2O3)
3-Oxalomalate (C01990, C6H6O8)

Substrate-product pairs
Oxaloacetate / 3-Oxalomalate (RC00310)
Glyoxylate / 3-Oxalomalate (RC00311)

Pathways
Glyoxylate and dicarboxylate metabolism (map00630)

Enzymes
oxalomalate lyase (EC 4.1.3.13)

Cross-references
RHEA: 22035
